INFLORESCENCE_NODE
Arabidopsis thaliana, PlantGSEA

PO:0006325 inflorescence node

Collection: other

Genes (18):
- PUM18 (pumilio 18)
- AT5G11080 (Ubiquitin-like superfamily protein)
- MYB29 (myb domain protein 29)
- AT5G28470 (Major facilitator superfamily protein)
- PUM9 (pumilio 9)
- AT5G24820 (Eukaryotic aspartyl protease family protein)
- AT1G70720 (Plant invertase/pectin methylesterase inhibitor superfamily protein)
- CHAL (allergen-like protein)
- MYB28 (myb domain protein 28)
- GA3OX3 (gibberellin 3-oxidase 3)
- RALFL28 (ralf-like 28)
- AT1G77200 (Integrase-type DNA-binding superfamily protein)
- AT2G03130 (Ribosomal protein L12/ ATP-dependent Clp protease adaptor protein ClpS family protein)
- MYB87 (myb domain protein 87)
- AT5G02640 (uncharacterized protein)
- NIP6;1 (NOD26-like intrinsic protein 6;1)
- FAR6 (fatty acid reductase 6)
- IQD27 (IQ-domain 27)
